Ortholog: [acyl-carrier-protein] S-malonyltransferase
KEGG ortholog K00645
Symbol: fabD, MCAT, MCT1
EC: 2.3.1.39

[Reactions catalysed]
* Malonyl-CoA + Acyl-carrier protein <=> CoA + Malonyl-[acyl-carrier protein] (R01626)
* Malonyl-CoA + Acetyl-CoA <=> Dodecanoyl-[acyl-carrier protein] (R11671)

[Pathways]
* Fatty acid biosynthesis (map00061)
* Mycolic acid biosynthesis (map00074)
* Prodigiosin biosynthesis (map00333)
* Metabolic pathways (map01100)
* Biosynthesis of secondary metabolites (map01110)
* Fatty acid metabolism (map01212)

[Modules]
* Fatty acid biosynthesis, initiation (M00082)
* Fatty acid biosynthesis in mitochondria, animals (M00873)
* Fatty acid biosynthesis in mitochondria, fungi (M00874)
* Meromycolic acid biosynthesis, initiation and elongation FAS II (KasA) (M00885)
* Meromycolic acid biosynthesis, initiation and elongation FAS II (KasA and KasB) (M00886)

[Diseases]
* Optic atrophy (H01020)

[Functional classification]
* KEGG Orthology (KO) > Brite Hierarchies > Protein families: metabolism > Lipid biosynthesis proteins
* Enzymes > 2. Transferases > 2.3  Acyltransferases > 2.3.1  Transferring groups other than aminoacyl groups > 2.3.1.39  [acyl-carrier-protein] S-malonyltransferase
* Lipid biosynthesis proteins > Fatty acid synthase > Component type

[Genes in model organisms]
* Homo sapiens (human): MCAT
* Mus musculus (house mouse): Mcat
* Drosophila melanogaster (fruit fly): beg
* Caenorhabditis elegans (nematode): mcat-1
* Saccharomyces cerevisiae (budding yeast): MCT1
* Arabidopsis thaliana (thale cress): EMB3147
* Escherichia coli K-12 MG1655: fabD
* Bacillus subtilis subsp. subtilis 168: fabD
* Rattus norvegicus (rat): Mcat
* Danio rerio (zebrafish): mcat
* Schizosaccharomyces pombe (fission yeast): mct1
* Oryza sativa japonica (Japanese rice): 4332547
* Mycobacterium tuberculosis H37Rv: fabD2, fabD
* Pseudomonas aeruginosa PAO1: fabD
* Synechocystis sp. PCC 6803: fabD

[Cross-references]
* COG: COG0331
* GO: 0004314

[References]
* Zhang L et al. Cloning, expression, characterization, and interaction of two components of a human mitochondrial fatty acid synthase. Malonyltransferase and acyl carrier protein. J Biol Chem 278:40067-74 (2003) doi:10.1074/jbc.M306121200
* Magnuson K et al. Cloning and nucleotide sequence of the fabD gene encoding malonyl coenzyme A-acyl carrier protein transacylase of Escherichia coli. FEBS Lett 299:262-6 (1992) PMID:1339356
